Reaction: corticosterone:NADP+ 11-oxidoreductase
KEGG reaction R03848

## Equation
Corticosterone + NADP+ <=> 11-Dehydrocorticosterone + NADPH + H+

## Compounds
- NADPH (C00005, C21H30N7O17P3)
- NADP+ (C00006, C21H29N7O17P3)
- H+ (C00080, H)
- Corticosterone (C02140, C21H30O4)
- 11-Dehydrocorticosterone (C05490, C21H28O4)

## Substrate-product pairs
- NADPH / NADP+ (RC00001)
- Corticosterone / 11-Dehydrocorticosterone (RC00154)

## Pathways
- Steroid hormone biosynthesis (map00140)

## Enzymes
- 11beta-hydroxysteroid dehydrogenase (EC 1.1.1.146)

## Orthologs
- corticosteroid 11-beta-dehydrogenase isozyme 1 (HSD11B1, K15680): human HSD11B1, HSD11B1L

## Cross-references
- RHEA: 42203
